Organism: Escherichia coli O45:K1 (strain S88 / ExPEC)

Sub-pathway: protein N(6)-(lipoyl)lysine from lipoate
Step 1 of 2: Lipoate-protein ligase A, gene lplA (ECS88_5067), UniProt B7MNJ3, EC 6.3.1.20
  L-lysyl-[lipoyl-carrier protein] + (R)-lipoate + ATP = N(6)-[(R)-lipoyl]-L-lysyl-[lipoyl-carrier protein] + AMP + diphosphate + H(+) [RHEA:49288]
  Location: Cytoplasm
  Evidence for the pathway: by sequence model
Step 2 of 2: Lipoate-protein ligase A, gene lplA (ECS88_5067), UniProt B7MNJ3, EC 6.3.1.20
  L-lysyl-[lipoyl-carrier protein] + (R)-lipoate + ATP = N(6)-[(R)-lipoyl]-L-lysyl-[lipoyl-carrier protein] + AMP + diphosphate + H(+) [RHEA:49288]
  Location: Cytoplasm
  Function: Catalyzes both the ATP-dependent activation of exogenously supplied lipoate to lipoyl-AMP and the transfer of the activated lipoyl onto the lipoyl domains of lipoate-dependent enzymes.
  Evidence for the pathway: by sequence model

Pathway: protein lipoylation via exogenous pathway (protein modification) in Escherichia coli O45:K1 (strain S88 / ExPEC).
